3 mRNA binding proteins
GO-CAM causal activity model. Organism: Saccharomyces cerevisiae S288C.

Activities:
1. mRNA binding, enabled by BUD27 [direct assay: PMID 18959479]

2. mRNA binding, enabled by ACO1 [direct assay: PMID 18959479]

3. mRNA binding, enabled by TDH3 [direct assay: PMID 18959479]

Gene products: ACO1, BUD27, TDH3